Class: ligand-gated ion channel

Ligands:
TBPS (channel blocker, non-selective; human)
picrotoxin (channel blocker, non-selective; human)

Target: GABAA receptor π subunit
Family: GABAA receptors
Genes: human GABRP; mouse Gabrp; rat Gabrp